Adenophostin B
KEGG compound C13722

Properties
* Formula: C18H28N5O19P3
* Exact mass: 711.0591
* Mol weight: 711.36

Comment
* Adenophostin A

Cross-references
* CAS: 149091-93-0
* PubChem: 586311
* ChEBI: 34525
* KNApSAcK: C00016902
* J-GLOBAL: J569.355A
